Relations of Homo sapiens PPP1CC in PhosphoSitePlus, through Pathway Commons

PPP1CC has its phosphorylation controlled by NEK2 [PMID 10880350, 18669648, 21983960, 23312004, 24275569].